Receptor: COL4A2
Organism: Homo sapiens
Protein name: Collagen alpha-2(IV) chain

Ligands in cell-cell communication lists:
1. VWF (von Willebrand factor): listed by Cellinker (via LIANA)